Relations of Homo sapiens RNU6-6P in Comparative Toxicogenomics Database, through Pathway Commons

RNU6-6P is affected by bisphenol A [PMID 33476716].